Ortholog: coccolysin
KEGG ortholog K08605
Symbol: gelE
EC: 3.4.24.30

## Pathways
- Quorum sensing (map02024)

## Functional classification
- KEGG Orthology (KO) > Brite Hierarchies > Protein families: metabolism > Peptidases and inhibitors
- Enzymes > 3. Hydrolases > 3.4  Acting on peptide bonds (peptidases) > 3.4.24  Metalloendopeptidases > 3.4.24.30  coccolysin
- Peptidases and inhibitors > Metallo peptidases > Family M4: thermolysin family

## Cross-references
- COG: COG3227

## References
- Waters CM et al. Role of the Enterococcus faecalis GelE protease in determination of cellular chain length, supernatant pheromone levels, and degradation of fibrin and misfolded surface proteins. J Bacteriol 185:3613-23 (2003) doi:10.1128/JB.185.12.3613-3623.2003
- Park SY et al. Immune evasion of Enterococcus faecalis by an extracellular gelatinase that cleaves C3 and iC3b. J Immunol 181:6328-36 (2008) doi:10.4049/jimmunol.181.9.6328
